CFB: pathway-derived functional interactions
Reactome functional interaction network. Organism: Homo sapiens.

- CFB acts on [catalysis] C5.
- CFB acts on and is acted on by [catalysis, same complex, shared input] C3.
- CFB is acted on by [activation, same complex, shared input] CFH.
- CFB is acted on by [catalysis] CFD.
- CFB is functionally linked, without direction, to [same complex, shared input] CD55, CR1.